IRF2BPL (interferon regulatory factor 2 binding protein-like)
Signalling relations curated in SPIKE. Organism: Homo sapiens.

- Interacts with: UBE2Q1 (Y2H) [PMID 19690564]